Organism: Mus musculus

Receptors in cell-cell communication lists:
- Efna5 (Ephrin-A5): listed by Baccin 2020, ConnectomeDB2025, OmniPath ligrecextra; most lists have ligand and receptor the other way round; inferred from the human pair; membrane ligand; curators' verdict: not expressed; PMID 22568954, 15107857
- Efnb1 (Ephrin-B1): listed by Baccin 2020, ConnectomeDB2025, OmniPath ligrecextra; most lists have ligand and receptor the other way round; membrane ligand; curators' verdict: not expressed; PMID 22568954, 9330863, 11466320, 11983165, 8878483
- Efnb2 (Ephrin-B2): listed by Baccin 2020, ConnectomeDB2025, OmniPath ligrecextra; most lists have ligand and receptor the other way round; membrane ligand; curators' verdict: not expressed; PMID 22568954, 15096211, 11780069, 15951569, 33961781
- Efnb3 (Ephrin-B3): listed by Baccin 2020, ConnectomeDB2025, OmniPath ligrecextra; most lists have ligand and receptor the other way round; membrane ligand; curators' verdict: not expressed; PMID 20410461, 22568954
- Efna1 (Ephrin-A1): listed by ConnectomeDB2025; PMID 22568954
- Efna2 (Ephrin-A2): listed by ConnectomeDB2025; PMID 22568954
- Efna3 (Ephrin-A3): listed by ConnectomeDB2025; inferred from the human pair; PMID 22568954
- Efna4 (Ephrin-A4): listed by ConnectomeDB2025; PMID 22568954
- [this ligand] (Ephrin type-B receptor 2): listed by ConnectomeDB2025; inferred from the human pair; PMID 28747399

Ligand: Ephb2
Protein name: Ephrin type-B receptor 2